MNXR157082: Pyoverdine exchange

Reaction: Pyoverdine [side 1] = Pyoverdine [side 2]
Mass and charge balanced. Transport between compartments.
Compounds:
- Pyoverdine (MNXM1094077; biggM:pyovd)

The same reaction in each source database:
- BiGG EX_pyovd_e (Pyoverdine exchange): Pyoverdine [model boundary] = Pyoverdine [extracellular]
